MNXR111877: R08326

Reaction: H(+) + valproic acid + O2 + NADPH = NADP(+) + 5-Hydroxyvalproic acid + H2O
Mass and charge balanced.
Compounds:
- H(+) (MNXM1; mnx:PROTON), H, charge 1, SMILES [H+]
- valproic acid (MNXM3115; chebi:39867), C8H16O2, charge 0, SMILES CCCC(CCC)C(=O)O
- O2 (MNXM735438; chebi:15379), O2, charge 0, SMILES O=O
- NADPH (MNXM738702; chebi:57783), C21H26N7O17P3, charge -4, SMILES NC(=O)C1=CN([C@@H]2O[C@H](COP(=O)([O-])OP(=O)([O-])OC[C@H]3O[C@@H](N4C=NC5=C4N=CN=C5N)[C@H](OP(=O)([O-])[O-])[C@@H]3O)[C@@H](O)[C@H]2O)C=CC1
- NADP(+) (MNXM5; chebi:58349), C21H25N7O17P3, charge -3, SMILES NC(=O)C1=CC=C[N+]([C@@H]2O[C@H](COP(=O)([O-])OP(=O)([O-])OC[C@H]3O[C@@H](N4C=NC5=C4N=CN=C5N)[C@H](OP(=O)([O-])[O-])[C@@H]3O)[C@@H](O)[C@H]2O)=C1
- 5-Hydroxyvalproic acid (MNXM6928; chebi:80636), C8H16O3, charge 0, SMILES CCCC(CCCO)C(=O)O
- H2O (WATER; mnx:WATER), H2O, charge 0, SMILES [H]O[H]
EC numbers: 1.14.14.-; 1.14.14.1 (unspecific monooxygenase)

The same reaction in each source database:
- KEGG R08326: Valproic acid + NADPH + H+ + Oxygen <=> 5-Hydroxyvalproic acid + NADP+ + H2O
- ModelSEED rxn11853 (R08326): NADPH + O2 + H+ + Valproic acid = H2O + NADP + 5-OH-VPA
